Candidate Homo sapiens genes, from OCR of the figure and alias matching: IGFBP3, IRS1, MTOR

Caption: (A) Inactivation of ErbB signaling by monoclonal antibodies. Binding of antibody to EGFR may cause receptor internalization and degradation (i). An ErbB-specific antibody may sterically block receptor dimerization (ii). The use of two anti-ErbB antibodies may produce a synergistic effect to inhibit ErbB-mediated signaling and transformation in a more complete manner (iii). (B) The ErbB-specific TKIs target the ATP-binding site of the tyrosine kinase domain of the receptor and directly inhibit ErbB receptor kinase activity. These small molecules can be used either as a single agent (i) or in combination (ii). The pan-specific ErbB-targeted TKI can simultaneously target multiple ErbB receptors (iii). (C) Mechanisms of resistance to ErbB-targeted therapy. ErbB-targeted therapeutics cause downregulation of the MAPK, mTOR, and PI3K signaling pathways (dashed lines indicate reduction of signaling). Resistance may arise in tumor cells through allelic and adaptive changes, leading to activation of PI3K through other receptor tyrosine kinases (RTKs). In this issue of the JCI, Guix et al. () demonstrate that downregulation of IGFBP-3 and -4, negative regulators of IGF-IR signaling, causes activation of IGF-IR and the PI3K-Akt pathway and contributes to the resistance of human squamous carcinoma cells to the EGFR inhibitor gefitinib. The heterotetramer of IGF-IR has been simplified in this schematic representation.
Paper: Mechanisms of resistance to ErbB-targeted cancer therapeutics. Qiang Wang, et al. J Clin Invest. 2008 Jul 1;118(7):2389-2392. PMC2430503, Figure 1
Pathway figure: Resistance to ErbB-targeted cancer therapeutics
